MNXR195580: TRANS-RXNAVI-26433.ce.brachyexp.TAGATOSE_TAGATOSE

Reaction: D-tagatopyranose [side 1] = D-tagatopyranose [side 2]
Mass and charge balanced. Transport between compartments.

The same reaction in each source database:
- ModelSEED rxn29490 (TRANS-RXNAVI-26433.ce.brachyexp.TAGATOSE_TAGATOSE): D-Tagatose [outside] = D-Tagatose [inside]
